MNXR180149: TR_met18_c_p

Reaction: 2'-hydroxydaidzein [side 1] = 2'-hydroxydaidzein [side 2]
Mass and charge balanced. Transport between compartments.
Compounds:
- 2'-hydroxydaidzein (MNXM3151; chebi:77800), C15H9O5, charge -1, SMILES O=C1C(C2=C(O)C=C(O)C=C2)=COC2=C1C=CC([O-])=C2

The same reaction in each source database:
- ModelSEED rxn32359 (TR_met18_c_p): 2'-Hydroxydaidzein [inside] = 2'-Hydroxydaidzein [outside]
